Core Mechanisms of Pyroptosis
Leveraging the crosstalk between cGAS-STING and pyroptosis by nanomedicine to enhance antitumor immunity. Yumin Wang, et al. J Nanobiotechnology. 2026;24(NA). PMC13227771, F2

Core Mechanisms of Pyroptosis. Pyroptosis is mediated through two principal pathways: the canonical pathway, initiated by caspase-1, and the non-canonical pathway, involving caspases-4/5/11. Both pathways lead to the cleavage of gasdermin D (GSDMD), generating its N-terminal fragment (GSDMD-NT), which forms pores in the cell membrane and facilitates the maturation and release of pro-inflammatory cytokines such as IL-1β and IL-18.The canonical inflammasome complexes—including NLRP3, AIM2, NLRP1, NLRC4, and PYRIN—typically consist of a pattern recognition receptor (PRR), the adaptor protein ASC, and pro-caspase-1. These inflammasomes are activated by specific stimuli: NLRP3 responds to endogenous danger signals such as extracellular ATP, crystalline substances, pore-forming toxins, and RNA; NLRP1 is activated by anthrax lethal toxin and muramyl dipeptide; NLRC4 recognizes bacterial flagellin and needle protein components such as PrgJ; AIM2 binds cytosolic double-stranded DNA from DNA viruses; and PYRIN is triggered by exposure to bacterial toxins.The non-canonical pyroptosis pathway is directly activated by intracellular lipopolysaccharide (LPS) derived from Gram-negative bacteria, leading to caspase-4/5/11 activation and subsequent induction of pore formation and inflammatory cytokine release

Candidate Homo sapiens genes, from OCR of the figure and alias matching: NLRP3, NLRP1, AIM2, NLRC4, GSDMD
